Reaction: L-glutamate (MNXM741173) = H2O (WATER)
Not balanced or not checked.
Compounds:
- L-glutamate (MNXM741173; chebi:29985), C5H8NO4, charge -1, SMILES [NH3+][C@@H](CCC(=O)[O-])C(=O)[O-]
- H2O (WATER; mnx:WATER), H2O, charge 0, SMILES [H]O[H]

The same reaction in each source database:
- ModelSEED: H2O = L-Glutamate

Names: Folatepolyglutamate(n); RXN-3741.c; RXN-3741.v; folate gamma-glutamyl hydrolase
EC numbers: 3.4.19.9 (folate gamma-glutamyl hydrolase)
Source identifiers: ModelSEED rxn18071, ModelSEED rxn28274
MetaNetX MNXR174428
